OR2G3 (olfactory receptor, family 2, subfamily G, member 3)
Signalling relations curated in SPIKE. Organism: Homo sapiens.

Member of: Olfactory receptors-F2 (family)